EC 2.3.1.97: glycylpeptide N-tetradecanoyltransferase (BRENDA) (part 5 of 8)
Inhibitors (-) in Trypanosoma brucei: 6-[[4-[(dimethylamino)methyl]benzyl](methyl)amino]-N-(1,3,5-trimethyl-1H-pyrazol-4-yl)pyridine-3-sulfonamide [Brand 2012]; DDD85646 [Brand 2012]; N-(1,3,5-trimethyl-1H-pyrazol-4-yl)benzenesulfonamide [Brand 2012]; N-(1-propyl-3,5-dimethyl-1H-pyrazol-4-yl)-4-methoxy-2,3,6-trimethylbenzenesulfonamide [Brand 2012]; N-(3,4-dimethyl-1,2-oxazol-5-yl)-4-methoxy-2,3,6-trimethylbenzenesulfonamide [Brand 2012]; N-(3,5-dimethyl-1,2-oxazol-4-yl)-4-methoxy-2,3,6-trimethylbenzenesulfonamide [Brand 2012]; N-(3,5-dimethyl-1-propyl-1H-pyrazol-4-yl)-4-methoxy-2,3,6-trimethylbenzenesulfonamide [Brand 2012]; N-(3,5-dimethyl-1H-pyrazol-4-yl)-4-methoxy-2,3,6-trimethylbenzenesulfonamide [Brand 2012]; N-(4-bromobenzyl)-1,3,5-trimethyl-1H-pyrazol-4-amine [Brand 2012]; N-(4-bromophenyl)-1,3,5-trimethyl-1H-pyrazole-4-carboxamide [Brand 2012]; N-(4-bromophenyl)-1,3,5-trimethyl-1H-pyrazole-4-sulfonamide [Brand 2012]; N-(imidazo[1,2-a]pyridin-3-yl)-4-methoxy-2,3,6-trimethylbenzenesulfonamide [Brand 2012]; N-benzyl-4-methoxy-2,3,6-trimethylbenzenesulfonamide [Brand 2012]; N-[1,3-dimethyl-5-(morpholin-4-yl)-1H-pyrazol-4-yl]-4-methoxy-2,3,6-trimethylbenzenesulfonamide [Brand 2012]; N-[4-[(1,3,5-trimethyl-1H-pyrazol-4-yl)sulfamoyl]phenyl]acetamide [Brand 2012]; tert-butyl 4-[2-([5-[(1,3,5-trimethyl-1H-pyrazol-4-yl)sulfamoyl]pyridin-2-yl]amino)ethyl]piperazine-1-carboxylate [Brand 2012]; (2S)-N-(2-cyclohexylethyl)-2-[[N-([3-[4-(2-methyl-1H-imidazol-1-yl)butyl]phenyl]acetyl)-L-seryl]amino]heptanamide [Bell 2012]; (3R)-3-amino-4-(4-chlorophenyl)-1-[(3R,4S)-3-(hydroxymethyl)-4-(4-methoxyphenyl)pyrrolidin-1-yl]butan-1-one [Bell 2012]; (3R)-3-amino-4-(4-chlorophenyl)-1-[(3S,4R)-3-(4-chlorophenyl)-4-(hydroxymethyl)pyrrolidin-1-yl]butan-1-one [Bell 2012]; 1-(5-chloro-2-[[2-(dimethylamino)ethyl]amino]pyrimidin-4-yl)-N-(2,4-difluorobenzyl)azetidine-3-carboxamide [Bell 2012]; 1-(5-chloro-2-[[2-(dimethylamino)ethyl]amino]pyrimidin-4-yl)-N-[(5-methylpyrazin-2-yl)methyl]azetidine-3-carboxamide [Bell 2012]; 2,6-dichloro-4-[2-(piperazin-1-yl)pyridin-4-yl]-N-(1,3,5-trimethyl-1H-pyrazol-4-yl)benzenesulfonamide [Bell 2012]; 2-(4-fluorophenyl)-N-[3-(piperidin-4-yl)-1H-indol-5-yl]acetamide [Bell 2012]; 2-([[trans-4-(aminomethyl)cyclohexyl]carbonyl]amino)-N,N-dimethyl-1,3-benzothiazole-6-carboxamide [Bell 2012]; 3-(methyl[6-methyl-2-[methyl(1-methylpiperidin-4-yl)amino]thieno[3,2-d]pyrimidin-4-yl]amino)propanenitrile [Bell 2012]; 5-chloro-2-[[4-(3,5-difluorophenyl)piperidin-1-yl]methyl]-1-methyl-1H-benzimidazole [Bell 2012]
Inhibitors (-) in Trypanosoma brucei: development of specific anti-protozoan inhibitors against NMT, specificity over the human isozymes, component screening, structure-activity relationships, overview [Bell 2012]; N,N-dimethyl-1-[5-(2-methylphenyl)-1H-indazol-3-yl]methanamine [Bell 2012]; N-[(3R)-1-(N-methylglycyl)pyrrolidin-3-yl]-2-(trifluoromethyl)benzamide [Bell 2012]; N-[[3'-(6,7-dihydro[1,3]thiazolo[5,4-c]pyridin-5(4H)-ylmethyl)biphenyl-3-yl]methyl]-2-(pyridin-3-yl)ethanamine [Bell 2012]; [4-[3-(benzylamino)propoxy]-3-methyl-1-benzofuran-2-yl](1-methyl-1H-imidazol-2-yl)methanone [Bell 2012]; 1-(4-(3,5-dichloro-4-((2-methylpyridin-3-yl)methoxy)phenyl)pyridin-2-yl)piperazine (3fold selectivity over human isoform NMT1) [Bayliss 2017]; 1-(4-(3,5-dichloro-4-((2-phenylpyridin-3-yl)methoxy)phenyl)-pyridin-2-yl)piperazine (3fold selectivity over human isoform NMT1) [Bayliss 2017]; 1-(4-(3,5-dichloro-4-(pyridin-2-ylmethoxy)phenyl)pyridin-2-yl)-piperazine (2fold selectivity over human isoform NMT1; 65fold selectivity over human isoform NMT1) [Bayliss 2017]; development of inhibitors based on DDD85646 [Bayliss 2017]; 2-[(methanesulfonyl)amino]-N-(1,3,5-trimethyl-1H-pyrazol-4-yl)benzamide (inhibitor identified in silico, displays significant inhibition of both Leishmania donovani and Trypanosoma brucei) [Singh 2016]; 4-methyl-N-[2-[(7-methylthieno[3,2-d]pyrimidin-4-yl)sulfanyl]phenyl]benzene-1-sulfonamide (inhibitor identified in silico, displays significant inhibition of both Leishmania donovani and Trypanosoma brucei) [Singh 2016]; 5-chloro-N-[4-(4-fluorophenoxy)phenyl]-1,3-dimethyl-1H-pyrazole-4-sulfonamide (inhibitor identified in silico, displays significant inhibition of both Leishmania donovani and Trypanosoma brucei) [Singh 2016]; 5-methyl-N-[(5-methyl-3-phenyl-1,2-oxazol-4-yl)methyl]-1-phenyl-1H-pyrazole-4-sulfonamide (inhibitor identified in silico, displays significant inhibition of both Leishmania donovani and Trypanosoma brucei) [Singh 2016]; ethyl 1-[4-[(4-methoxybenzene-1-sulfonyl)amino]phenyl]-3,5-dimethyl-1H-pyrazole-4-carboxylate (inhibitor identified in silico, displays significant inhibition of both Leishmania donovani and Trypanosoma brucei) [Singh 2016]
IC50 in Trypanosoma brucei: 0.00025 mM for CP-030890-27 (IC50: 250 nM) [Panethymitaki 2006]; 0.00046 mM for CP-014553 (IC50: 460 nM) [Panethymitaki 2006]; 0.000002 mM for 2,6-dichloro-4-(2-piperazin-1-ylpyridin-4-yl)-N-(1,3,5-trimethyl-1H-pyrazol-4-yl)-benzenesulfonamide (pH 7.4, 22°C) [Brand 2012]; 0.000005 mM for 3,5-dichloro-3'-[(4-methylpiperazin-1-yl)methyl]-N-(1,3,5-trimethyl-1H-pyrazol-4-yl)biphenyl-4-sulfonamide (pH 7.4, 22°C) [Brand 2012]; 0.00002 mM for 3,5-dichloro-3'-[(diethylamino)methyl]-N-(1,3,5-trimethyl-1H-pyrazol-4-yl)biphenyl-4-sulfonamide (pH 7.4, 22°C) [Brand 2012]; 0.00003 mM for 6-[3-(piperazin-1-yl)piperidin-1-yl]-N-(1,3,5-trimethyl-1H-pyrazol-4-yl)pyridine-3-sulfonamide (pH 7.4, 22°C) [Brand 2012]; 0.00003 mM for 6-[[2-(1-methylpiperidin-4-yl)ethyl]amino]-N-(1,3,5-trimethyl-1H-pyrazol-4-yl)pyridine-3-sulfonamide (pH 7.4, 22°C) [Brand 2012]; 0.000034 mM for 4-bromo-2,6-dichloro-N-(1,3,5-trimethyl-1H-pyrazol-4-yl)-benzenesulfonamide (pH 7.4, 22°C) [Brand 2012]; 0.00011 mM for 6-[3-(piperazin-1-yl)pyrrolidin-1-yl]-N-(1,3,5-trimethyl-1H-pyrazol-4-yl)pyridine-3-sulfonamide (pH 7.4, 22°C) [Brand 2012]; 0.00011 mM for 6-[[2-(4-methylpiperazin-1-yl)ethyl]amino]-N-(1,3,5-trimethyl-1H-pyrazol-4-yl)pyridine-3-sulfonamide (pH 7.4, 22°C) [Brand 2012]; 0.00014 mM for 6-[2-(4-methylpiperazin-1-yl)ethylamino]pyridine-3-sulfonic acid (1,3,5-trimethyl-1H-pyrazol-4-yl)amide (pH 7.4, 22°C) [Brand 2012]; 0.00029 mM for 2,6-dichloro-4-[6-(piperazin-1-yl)pyridin-3-yl]-N-(1,3,5-trimethyl-1H-pyrazol-4-yl)benzenesulfonamide (pH 7.4, 22°C) [Brand 2012]; 0.00033 mM for 6-[(1H-indol-5-ylmethyl)amino]-N-(1,3,5-trimethyl-1H-pyrazol-4-yl)pyridine-3-sulfonamide (pH 7.4, 22°C) [Brand 2012]; 0.00036 mM for 6-[[4-[(dimethylamino)methyl]benzyl](methyl)amino]-N-(1,3,5-trimethyl-1H-pyrazol-4-yl)pyridine-3-sulfonamide (pH 7.4, 22°C) [Brand 2012]; 0.0009 mM for 3',5'-dichloro-4'-[(1,3,5-trimethyl-1H-pyrazol-4-yl)sulfamoyl]biphenyl-3-carboxamide (pH 7.4, 22°C) [Brand 2012]; 0.001 mM for 6-[[2-(4-phenylpiperazin-1-yl)ethyl]amino]-N-(1,3,5-trimethyl-1H-pyrazol-4-yl)pyridine-3-sulfonamide (pH 7.4, 22°C) [Brand 2012]; 0.001 mM for 6-[[2-(piperazin-1-yl)ethyl]amino]-N-(1,3,5-trimethyl-1H-pyrazol-4-yl)pyridine-3-sulfonamide (pH 7.4, 22°C) [Brand 2012]; 0.001 mM for 6-([2-[4-(propan-2-yl)piperazin-1-yl]ethyl]amino)-N-(1,3,5-trimethyl-1H-pyrazol-4-yl)pyridine-3-sulfonamide (pH 7.4, 22°C) [Brand 2012]; 0.001 mM for 2,6-dichloro-N-(1,3,5-trimethyl-1H-pyrazol-4-yl)benzenesulfonamide (pH 7.4, 22°C) [Brand 2012]
IC50 in Trypanosoma brucei: 0.0012 mM for 3,5-dichloro-4'-[(4-methylpiperazin-1-yl)methyl]-N-(1,3,5-trimethyl-1H-pyrazol-4-yl)biphenyl-4-sulfonamide (pH 7.4, 22°C) [Brand 2012]; 0.0013 mM for 6-[[2-(1H-imidazol-1-yl)ethyl]amino]-N-(1,3,5-trimethyl-1H-pyrazol-4-yl)pyridine-3-sulfonamide (pH 7.4, 22°C) [Brand 2012]; 0.0013 mM for 6-(benzylamino)-N-(1,3,5-trimethyl-1H-pyrazol-4-yl)pyridine-3-sulfonamide (pH 7.4, 22°C) [Brand 2012]; 0.0019 mM for 6-(morpholin-4-yl)-N-(1,3,5-trimethyl-1H-pyrazol-4-yl)pyridine-3-sulfonamide (pH 7.4, 22°C) [Brand 2012]; 0.0021 mM for 6-[[3-(dimethylamino)propyl]amino]-N-(1,3,5-trimethyl-1H-pyrazol-4-yl)pyridine-3-sulfonamide (pH 7.4, 22°C) [Brand 2012]; 0.0028 mM for N-[4-[(1,3,5-trimethyl-1H-pyrazol-4-yl)sulfamoyl]phenyl]acetamide (pH 7.4, 22°C) [Brand 2012]; 0.0033 mM for 2-oxo-N-(1,3,5-trimethyl-1H-pyrazol-4-yl)-1,2,3,4-tetrahydroquinoline-6-sulfonamide (pH 7.4, 22°C) [Brand 2012]; 0.0043 mM for 2,6-dichloro-4-(1,2,3,4-tetrahydroisoquinolin-5-yl)-N-(1,3,5-trimethyl-1H-pyrazol-4-yl)benzenesulfonamide (pH 7.4, 22°C) [Brand 2012]; 0.0048 mM for 4-(1H-pyrazol-1-yl)-N-(1,3,5-trimethyl-1H-pyrazol-4-yl)benzenesulfonamide (pH 7.4, 22°C) [Brand 2012]; 0.0086 mM for 1-acetyl-N-(1,3,5-trimethyl-1H-pyrazol-4-yl)-2,3-dihydro-1H-indole-5-sulfonamide (pH 7.4, 22°C) [Brand 2012]; 0.01 mM for 6-[[2-(4-benzylpiperazin-1-yl)ethyl]amino]-N-(1,3,5-trimethyl-1H-pyrazol-4-yl)pyridine-3-sulfonamide (pH 7.4, 22°C) [Brand 2012]; 0.01 mM for tert-butyl 4-[2-([5-[(1,3,5-trimethyl-1H-pyrazol-4-yl)sulfamoyl]pyridin-2-yl]amino)ethyl]piperazine-1-carboxylate (pH 7.4, 22°C) [Brand 2012]; 0.011 mM for 3,5-dichloro-4'-[(diethylamino)methyl]-N-(1,3,5-trimethyl-1H-pyrazol-4-yl)biphenyl-4-sulfonamide (pH 7.4, 22°C) [Brand 2012]; 0.012 mM for 6-(2-methyl-1,3-thiazol-4-yl)-N-(1,3,5-trimethyl-1H-pyrazol-4-yl)pyridine-3-sulfonamide (pH 7.4, 22°C) [Brand 2012]; 0.012 mM for N-(1,3,5-trimethyl-1H-pyrazol-4-yl)benzenesulfonamide (pH 7.4, 22°C) [Brand 2012]; 0.014 mM for 6-[[2-(piperidin-1-yl)ethyl]amino]-N-(1,3,5-trimethyl-1H-pyrazol-4-yl)pyridine-3-sulfonamide (pH 7.4, 22°C) [Brand 2012]; 0.026 mM for 6-chloro-N-(1,3,5-trimethyl-1H-pyrazol-4-yl)pyridine-3-sulfonamide (pH 7.4, 22°C) [Brand 2012]; 0.028 mM for 3-cyano-N-(1,3,5-trimethyl-1H-pyrazol-4-yl)benzenesulfonamide (pH 7.4, 22°C) [Brand 2012]; 0.032 mM for 4-cyano-N-(1,3,5-trimethyl-1H-pyrazol-4-yl)benzenesulfonamide (pH 7.4, 22°C) [Brand 2012]; 0.038 mM for 6-[[2-(morpholin-4-yl)ethyl]amino]-N-(1,3,5-trimethyl-1H-pyrazol-4-yl)pyridine-3-sulfonamide (pH 7.4, 22°C) [Brand 2012]
IC50 in Trypanosoma brucei: 0.042 mM for 4-[[(4-bromophenyl)sulfonyl]methyl]-1,3,5-trimethyl-1H-pyrazole (pH 7.4, 22°C) [Brand 2012]; 0.049 mM for 2,6-dichloro-4-(isoquinolin-5-yl)-N-(1,3,5-trimethyl-1H-pyrazol-4-yl)benzenesulfonamide (pH 7.4, 22°C) [Brand 2012]; 0.1 mM for N-(4-bromophenyl)-1,3,5-trimethyl-1H-pyrazole-4-sulfonamide (above, pH 7.4, 22°C) [Brand 2012]; 0.1 mM for N-(4-bromobenzyl)-1,3,5-trimethyl-1H-pyrazol-4-amine (above, pH 7.4, 22°C) [Brand 2012]; 0.1 mM for 4-[(4-bromophenoxy)methyl]-1,3,5-trimethyl-1H-pyrazole (above, pH 7.4, 22°C) [Brand 2012]; 0.1 mM for 4-bromo-N-[(1,3,5-trimethyl-1H-pyrazol-4-yl)methyl]benzenesulfonamide (above, pH 7.4, 22°C) [Brand 2012]; 0.1 mM for N-(4-bromophenyl)-1,3,5-trimethyl-1H-pyrazole-4-carboxamide (above, pH 7.4, 22°C) [Brand 2012]; IC50 values of different inhibitors, overview [Bell 2012]; 0.00002 mM for 1-(4-(3,5-dichloro-4-(pyridin-2-ylmethoxy)phenyl)pyridin-2-yl)-piperazine (pH 7.4, 22°C) [Bayliss 2017]; 0.00008 mM for 1-(4-(3,5-dichloro-4-((2-phenylpyridin-3-yl)methoxy)phenyl)-pyridin-2-yl)piperazine (pH 7.4, 22°C) [Bayliss 2017]; 0.0001 mM for 1-(4-(3,5-dichloro-4-((2-methylpyridin-3-yl)methoxy)phenyl)pyridin-2-yl)piperazine (pH 7.4, 22°C) [Bayliss 2017]; 0.0001 mM for 1-(4-(3,5-dichloro-4-(pyridin-2-ylmethoxy)phenyl)pyridin-2-yl)-piperazine (pH 7.4, 22°C) [Bayliss 2017]
KM in Trypanosoma brucei: 0.00178 mM for myristoyl-CoA [Panethymitaki 2006]; 0.0113 mM for GCGGSKVK [Panethymitaki 2006]
kcat in Trypanosoma brucei: 18.2 s-1 for GCGGSKVK [Panethymitaki 2006]; 76.8 s-1 for myristoyl-CoA [Panethymitaki 2006]
Localisation in Trypanosoma brucei: cytosol [Sheng 2009]
Source tissue in Trypanosoma brucei: bloodstream form [Price 2003]; procyclic form [Price 2003]
Variants in Trypanosoma brucei: knockdown of NMT expression by tetracycline-inducible RNA interference leads to cell death with a block in endocytosis, but vesicle accumulation around the flagellar pocket indicates a defect in vesicular progression following endocytic fusion. Induced parasites have a wild-type or slightly enlarged Golgi apparatus, phenotype and pleiotropic effects, overview [Price 2010]
Subunits in Trypanosoma brucei: x * 50500, SDS-PAGE [Panethymitaki 2006]; three-dimensional model formation using the cyrstal structure and homology modeling method, and energy minimization and molecular dynamics simulations [Sheng 2009]
Molecular weight in Trypanosoma brucei: 50500 Da (x * 50500, SDS-PAGE) [Panethymitaki 2006]
pH optimum in Trypanosoma brucei: 7.4 (assay at) [Brand 2012, Bell 2012]
Temperature optimum in Trypanosoma brucei: 22 °C (assay at room temperature) [Brand 2012]
Cloning in Trypanosoma brucei: expression in Escherichia coli [Panethymitaki 2006]; sequence comparisons [Bell 2012]
Application in Trypanosoma brucei: drug development (the enzyme is a drug target) [Bowyer 2008]; drug development (NMT is a putative drug target) [Price 2010]; drug development (the enzyme N-myristoyltransferase represents a promising drug target) [Brand 2012]
Names used in Trypanosoma brucei: myristoyl-CoA:protein N-myristoyltransferase [Price 2003, Panethymitaki 2006, Bowyer 2008, Sheng 2009, Price 2010]; NMT [Price 2003, Bowyer 2008, Sheng 2009, Price 2010, Brand 2012, Bell 2012]; TbNMT [Panethymitaki 2006]; N-myristoyltransferase [Bowyer 2008, Sheng 2009, Brand 2012, Bell 2012]

Protein in Bos taurus: studied in [King 1993, McIlhinney 1993, McIlhenney 1992, Glover 1995, Raju 1998a, Raju 1998b, Shrivastav 2004, Rundle 2004, Selvakumar 2005]; at least 4 isoforms in the brain [King 1995]; recombinant type I and II enzymes from retina and liver [Rundle 2002]; NMT1 (P31717), NMT2 (Q9N181) [Selvakumar 2007b]; NMT2 (Q9N181) [Selvakumar 2009]; two isozymes NMT1 and NMT2 [Shrivastav 2010]
Reaction and mechanism in Bos taurus: tetradecanoyl-CoA + an N-terminal-glycyl-[protein] = CoA + an N-terminal-N-tetradecanoylglycyl-[protein] (PEST regions for recognition by clapains, putative regulatory enzymes) [Raju 1998b]
Natural substrates and products in Bos taurus: myristoyl-CoA + glycylpeptide -> N-myristoylglycylpeptide + CoA (enzyme is possibly regulated by calpains in vivo) [Raju 1998b]; myristoyl-CoA + p60src-derived peptide -> N-myristoylated p60src-derived peptide + CoA (retina enzyme) [Rundle 2002]; tetradecanoyl-CoA + glycylpeptide -> CoA + N-tetradecanoyl-glycylpeptide (i.e. myristoyl-CoA, the enzyme attaches the fatty acid to a glycine at the N-terminus of proteins) [Shrivastav 2010]
Substrates and products in Bos taurus: myristoyl-CoA + glycylpeptide -> N-myristoylglycylpeptide + CoA [King 1993, McIlhinney 1993, McIlhenney 1992, Raju 1998a]; myristoyl-CoA + cAMP-dependent protein kinase-derived peptide -> N-myristoylated cAMP-dependent protein kinase-derived peptide + CoA [King 1995, Raju 1998a, Raju 1998b]; myristoyl-CoA + glycylpeptide -> N-myristoylglycylpeptide + CoA (specific for Gly at N-terminus) [King 1995, Glover 1995]; myristoyl-CoA + p60src-derived peptide -> N-myristoylated p60src-derived peptide + CoA [King 1995, Raju 1998a]; myristoyl-CoA + Gly-Ser-Ser-Lys-Ser-Lys-Pro-Lys-Asp-Pro-Ser-Gln-Arg-Arg-Arg -> N-myristoyl-Gly-Ser-Ser-Lys-Ser-Lys-Pro-Lys-Asp-Pro-Ser-Gln-Arg-Arg-Arg + CoA (pp60src-derived peptide) [Glover 1995]; myristoyl-CoA + Gly-Ser-Ser-Lys-Ser-Lys-Pro-Lys-Arg -> N-myristoyl-Gly-Ser-Ser-Lys-Ser-Lys-Pro-Lys-Arg + CoA (pp60src-derived peptide) [Raju 1998b]; myristoyl-CoA + glycylpeptide -> N-myristoylglycylpeptide + CoA (substrate specificity) [Raju 1998b]; myristoyl-CoA + M2 gene segment of reovirus type 3-derived peptide -> N-myristoylated M2 gene segment of reovirus type 3-derived peptide + CoA [Raju 1998b]; palmitoyl-CoA + glycylpeptide -> N-palmitoylglycylpeptide + CoA (poor substrate) [Raju 1998b]; myristoyl-CoA + glycylpeptide -> N-myristoylglycylpeptide + CoA (altered fatty acid chain length) [Rundle 2002]
Metals and ions in Bos taurus: negligible effect on enzyme activity by calmodulin and Mg2+ [Selvakumar 2009]
Activators (+) in Bos taurus: N-myristoyltransferase activator NAF45 (increase of Km for peptide substrates) [King 1995]; N-myristoyltransferase activator NAF45 (absolutely required for activity of brain enzyme isoforms, maximal 3-4fold activation) [King 1995]; N-myristoyltransferase activator NAF45 (from brain, 45 kDa protein) [King 1995]
Inhibitors (-) in Bos taurus: Inhibitor protein from bovine brain (located in the membrane fraction, heat-stable, monomeric, 71 kDa) [King 1993]; factor NIP71 (competitive against activation factor NAF45) [King 1995]; m-calpain (enzyme is inactivated by cleavage, protease is specific for PEST regions, i.e. regions rich in proline, glutamic acid, serine and threonine, calpain-inhibitor calpastatin protects) [Raju 1998b]; Ca2+ (40% inhibition at 5 mM, activation at lower concentrations below 0.25 mM) [Selvakumar 2009]; Mn2+ (50% inhibition at 5 mM) [Selvakumar 2009]; Zn2+ (80% inhibition at 5 mM) [Selvakumar 2009]
KM in Bos taurus: 0.04 mM for p60src-derived peptide (recombinant enzyme) [Raju 1998a]; 0.2 mM for cAMP-dependent protein kinase-derived peptide (recombinant enzyme) [Raju 1998a]; 0.0058 mM for myristoyl-CoA (recombinant enzyme) [Raju 1998b]; 0.016 mM for p60src-derived peptide (recombinant enzyme) [Raju 1998b]; 0.05 mM for M2 gene segment of reovirus type 3-derived peptide (recombinant enzyme) [Raju 1998b]; 0.1 mM for cAMP-dependent protein kinase-derived peptide (recombinant enzyme) [Raju 1998b]; kinetics [Selvakumar 2009]
Specific activity in Bos taurus: activity of purified inhibitor protein from brain [King 1993]; 0.096 µmol/min/mg (partially puified enzyme) [McIlhinney 1993]; 0.1 µmol/min/mg (purified enzyme) [McIlhenney 1992]; 0.048 µmol/min/mg (purified recombinant protein) [Raju 1998a]
Function in Bos taurus: malfunction (expression of isozyme NMT1 is reduced in lung inflammation and induced by Mannheimer hemolytica, probably due to increased enolase expression) [Shrivastav 2010]; physiological function (NMT plays a role in the regulation of neutrophil lifespan, overview. Myristoylated proteins play critical roles in protein-protein interactions, cell signaling and oncogenesis) [Shrivastav 2010]
Expression in Bos taurus: up-regulated (NMT1 expression in increased in macrophages and neutrophils after Escherichia coli lipopolysacchride application) [Shrivastav 2010]
Localisation in Bos taurus: cytosol [King 1993, McIlhinney 1993, Shrivastav 2004]; cytosol (major part) [Raju 1998b]; mitochondrion (occasionally) [Raju 1998b]; myofibril (occasionally) [Raju 1998b]; membrane [Selvakumar 2005]; cytoplasm (NMT1 in endothelium) [Shrivastav 2010]; nucleus (NMT1 in endothelium) [Shrivastav 2010]
Source tissue in Bos taurus: brain [King 1993, McIlhinney 1993, McIlhenney 1992, King 1995, Glover 1995, Selvakumar 2005, Selvakumar 2009]; spleen [Raju 1998a, Selvakumar 2005, Selvakumar 2007b]; cardiac muscle (cardiac, low activity) [Raju 1998b]; heart [Rundle 2002]; liver [Rundle 2002]; retina [Rundle 2002, Shrivastav 2004]; cornea [Shrivastav 2004]; eye [Shrivastav 2004]; iris [Shrivastav 2004]; liver (type II NMT) [Rundle 2004]; retina (type II NMT) [Rundle 2004]; colorectal carcinoma cell (elevated NMT1 expression) [Shrivastav 2010]; endothelium (lung, NMT1) [Shrivastav 2010]; epithelium (airway, NMT1) [Shrivastav 2010]; lung [Shrivastav 2010]; macrophage (intravascular, high NMT1 expression) [Shrivastav 2010]; neutrophil (high NMT1 expression in neutrophils from the necrotic areas in inflamed lungs) [Shrivastav 2010]
Post-translational modification in Bos taurus: no glycoprotein [Glover 1995]
Variants in Bos taurus: NMT1 knockdown increases apoptosis in activated neutrophils [Shrivastav 2010]
Subunits in Bos taurus: monomer (1 * 60000, SDS-PAGE) [McIlhinney 1993, McIlhenney 1992, Glover 1995]; monomer (1 * 43000, active low MW form generated by proteolysis during storage, SDS-PAGE) [McIlhinney 1993]; monomer (1 * 47000-49000, active form after storage at 4°C, SDS-PAGE) [Glover 1995]; 2 interconvertable forms of 60000 and 47000 Da, both catalytically active, formation of multimeric complexes, molecular weight reduction is not only due to proteolysis but has a possible regulatory role in vivo [Glover 1995]; monomer (1 * 50000, tag cleaved off by enterokinase, SDS-PAGE) [Raju 1998a]; monomer (1 * 50000, recombinant enzyme) [Raju 1998b]; x * 50000, recombinant His6-tagged brain NMT2, SDS-PAGE [Selvakumar 2009]
Molecular weight in Bos taurus: partial amino acid sequence [McIlhinney 1993]; 43000 Da (1 * 43000, active low MW form generated by proteolysis during storage, SDS-PAGE) [McIlhinney 1993]; 60000 Da (1 * 60000, SDS-PAGE) [McIlhinney 1993, Glover 1995]; 60000-66000 Da (gel filtration, SDS-PAGE) [McIlhinney 1993]; 55000 Da (gel filtration) [McIlhenney 1992]; 60000 Da (gel filtration) [McIlhenney 1992]; enzyme forms multiple high molecular weight aggregates of fully active monomers [Glover 1995]; 126000-390000 Da (high molecular weight aggregates, gel filtration) [Glover 1995]; 50000 Da (gel filtration) [Raju 1998a]; amino acid sequence, alignment [Raju 1998b]; 50000 Da (1 * 50000, recombinant enzyme) [Raju 1998b]; 50000 Da (x * 50000, recombinant His6-tagged brain NMT2, SDS-PAGE) [Selvakumar 2009]
pH optimum in Bos taurus: 7.5 (assay at) [King 1993, McIlhinney 1993, McIlhenney 1992]; 7.6 (assay at) [Glover 1995]
Temperature optimum in Bos taurus: 30 °C (assay at) [King 1993, McIlhinney 1993]; 37 °C (assay at) [Glover 1995]
Storage in Bos taurus: -15°C, conversion of 60000 Da form into 47000 Da form, loss of 30% activity within 10 days [Glover 1995]; 4°C, conversion of 60000 Da form into 47000 Da form, activity is stable over several months [Glover 1995]
Organic solvents in Bos taurus: a [Shrivastav 2010]
Cloning in Bos taurus: construction of expression plasmid encoding the enzyme, lacking the first 8 amino acid residues, fused to a enterokinase cleavage site and a polyhistidine tag, expression in Escherichia coli DH5alpha, cDNA from spleen [Raju 1998a]; cloning of cardiac muscle enzyme, expression in Escherichia coli, DNA and amino acid sequence determination [Raju 1998b]; NMT2, DNA and amino acid sequence determination, analysis, and comparisons, phylogenetic tree, expression of His6-tagged NMT2 in Escherichia coli [Selvakumar 2009]
Purification in Bos taurus: partial [McIlhinney 1993]; isoform from brain bound to NAF45 [King 1995]; multiple forms from brain [Glover 1995]; spleen enzyme, recombinant from Escherichia coli [Raju 1998a]; cardiac muscle enzyme, recombinant from Escherichia coli [Raju 1998b]; recombinant His6-tagged NMT2 from Escherichia coli by nickel affinity chromatography to homogeneity [Selvakumar 2009]
Renaturation in Bos taurus: reconstitution of activity by rebuilding enzyme-NAF45 complex [King 1995]
Names used in Bos taurus: NMT [King 1993, McIlhinney 1993, McIlhenney 1992, King 1995, Glover 1995, Raju 1998a, Raju 1998b, Rundle 2002, Shrivastav 2004, Selvakumar 2005, Shrivastav 2010]; myristoyl-CoA:protein N-myristoyltransferase [Rundle 2004]; dipeptide N-myristoyltransferase 2 [Selvakumar 2007b]; glycylpeptide N-tetradecanoyltransferase 1 [Selvakumar 2007b]; glycylpeptide N-tetradecanoyltransferase 2 [Selvakumar 2007b]; myristoyl-CoA:protein N-myristoyltransferase 1 [Selvakumar 2007b]; myristoyl-CoA:protein N-myristoyltransferase 2 [Selvakumar 2007b]; myristoyltransferase [Selvakumar 2007b]; NMT 1 [Selvakumar 2007b]; NMT 2 [Selvakumar 2007b]; peptide N-myristoyltransferase 1 [Selvakumar 2007b]; type I N-myristoyltransferase [Selvakumar 2007b]; type II N-myristoyltransferase [Selvakumar 2007b]; myristoyl-CoA:protein N-myristoyltransferase type 2 [Selvakumar 2009]; NMT2 [Selvakumar 2009]; N-myristoyltransferase [Shrivastav 2010]

References:
[King 1993] King, M.J.; Sharma, R.K. Identification, purification and characterization of a membrane-associated N-myristoyltransferase inhibitor protein from bovine brain (1993), Biochem. J., 291, 635-639.
[McIlhinney 1993] McIlhinney, R.A.J.; McGlone, K.; Willis, A.C. Purification and partial sequencing of myristoyl-CoA:protein N-myristoyltransferase from bovine brain (1993), Biochem. J., 290, 405-410.
[McIlhenney 1992] McIlhenney, R.A.J.; McGlone, K. Characterization of the myristoyl CoA:glycylpeptide N-myristoyl transferase from rat and bovine brain (1992), Biochem. Soc. Trans., 20, 341S.
[King 1995] King, M.J.; Sharma, R.K. Differential activation of bovine brain N-myristoyltransferase(s) by a cytosolic activator (1995), Biochem. Biophys. Res. Commun., 212, 580-588.
[Glover 1995] Glover, C.J.; Felsted, R.L. Identification and characterization of multiple forms of bovine brain N-myristoyltransferase (1995), J. Biol. Chem., 270, 23226-23233.
[Raju 1998a] Raju, R.V.S.; Datla, R.S.S.; Kakkarl, R.; Sharma, R.K. Recombinant bovine spleen myristoyl CoA: protein N-myristoyltransferase (1998), Mol. Cell. Biochem., 189, 91-97.
[Raju 1998b] Raju, R.V.S.; Kakkar, R.; Datla, R.S.S.; Radhi, J.; Sharma, R.K. Myristoyl-CoA:protein N-myristoyltransferase from bovine cardiac muscle: molecular cloning, kinetic analysis, and in vitro proteolytic cleavage by m-calpain (1998), Exp. Cell Res., 241, 23-35.
[Rundle 2002] Rundle, D.R.; Rajala, R.V.; Anderson, R.E. Characterization of Type I and Type II myristoyl-CoA:protein N-myristoyltransferases with the Acyl-CoAs found on heterogeneously acylated retinal proteins (2002), Exp. Eye Res., 75, 87-97.
[Shrivastav 2004] Shrivastav, A.; Pasha, M.K.; Selvakumar, P.; Singh, B.; Sharma, R.K. Expression, localization, and correlation of N-myristoyltransferase and its inhibitor in bovine eye (2004), Invest. Ophthalmol. Vis. Sci., 45, 1674-1679.
[Price 2003] Price, H.P.; Menon, M.R.; Panethymitaki, C.; Goulding, D.; McKean, P.G.; Smith, D.F. Myristoyl-CoA:protein N-myristoyltransferase, an essential enzyme and potential drug target in kinetoplastid parasites (2003), J. Biol. Chem., 278, 7206-7214.
[Rundle 2004] Rundle, D.R.; Rajala, R.V.; Alvarez, R.A.; Anderson, R.E. Myristoyl-CoA:protein N-myristoyltransferases: isoform identification and gene expression in retina (2004), Mol. Vis., 10, 177-185.
[Selvakumar 2005] Selvakumar, P.; Lakshmikuttyamma, A.; Charavaryamath, C.; Singh, B.; Tuchek, J.; Sharma, R.K. Expression of myristoyltransferase and its interacting proteins in epilepsy (2005), Biochem. Biophys. Res. Commun., 335, 1132-1139.
[Panethymitaki 2006] Panethymitaki, C.; Bowyer, P.W.; Price, H.P.; Leatherbarrow, R.J.; Brown, K.A.; Smith, D.F. Characterization and selective inhibition of myristoyl-CoA:protein N-myristoyltransferase from Trypanosoma brucei and Leishmania major (2006), Biochem. J., 396, 277-285.
[Selvakumar 2007b] Selvakumar, P.; Lakshmikuttyamma, A.; Shrivastav, A.; Das, S.B.; Dimmock, J.R.; Sharma, R.K. Potential role of N-myristoyltransferase in cancer (2007), Prog. Lipid Res., 46, 1-36.
[Bowyer 2008] Bowyer, P.; Tate, E.; Leatherbarrow, R.; Holder, A.; Smith, D.; Brown, K. N-myristoyltransferase: A prospective drug target for protozoan parasites (2008), ChemMedChem, 3, 402-408.
[Selvakumar 2009] Selvakumar, P.; Lakshmikuttyamma, A.; Sharma, R.K. Biochemical characterization of bovine brain myristoyl-CoA:protein N-myristoyltransferase type 2 (2009), J. Biomed. Biotechnol., 2009, 907614.
[Sheng 2009] Sheng, C.; Ji, H.; Miao, Z.; Che, X.; Yao, J.; Wang, W.; Dong, G.; Guo, W.; Lue, J.; Zhang, W. Homology modeling and molecular dynamics simulation of N-myristoyltransferase from protozoan parasites: active site characterization and insights into rational inhibitor design (2009), J. Comput. Aided Mol. Des., 23, 375-389.
[Price 2010] Price, H.P.; Guether, M.L.; Ferguson, M.A.; Smith, D.F. Myristoyl-CoA:protein N-myristoyltransferase depletion in trypanosomes causes avirulence and endocytic defects (2010), Mol. Biochem. Parasitol., 169, 55-58.
[Shrivastav 2010] Shrivastav, A.; Suri, S.; Mohr, R.; Janardhan, K.; Sharma, R.; Singh, B. Expression and activity of N-myristoyltransferase in lung inflammation of cattle and its role in neutrophil apoptosis (2010), Vet. Res., 41, 9.
[Brand 2012] Brand, S.; Cleghorn, L.A.; McElroy, S.P.; Robinson, D.A.; Smith, V.C.; Hallyburton, I.; Harrison, J.R.; Norcross, N.R.; Spinks, D.; Bayliss, T.; Norval, S.; Stojanovski, L.; Torrie, L.S.; Frearson, J.A.; Brenk, R.; Fairlamb, A.H.; Ferguson, M.A.; Read, K.D.; Wyatt, P.G.; Gilbert, I.H. Discovery of a novel class of orally active trypanocidal N-myristoyltransferase inhibitors (2012), J. Med. Chem., 55, 140-152.
[Bell 2012] Bell, A.S.; Mills, J.E.; Williams, G.P.; Brannigan, J.A.; Wilkinson, A.J.; Parkinson, T.; Leatherbarrow, R.J.; Tate, E.W.; Holder, A.A.; Smith, D.F. Selective inhibitors of protozoan protein N-myristoyltransferases as starting points for tropical disease medicinal chemistry programs (2012), PLoS Negl. Trop. Dis., 6, e1625.
[Bayliss 2017] Bayliss, T.; Robinson, D.A.; Smith, V.C.; Brand, S.; McElroy, S.P.; Torrie, L.S.; Mpamhanga, C.; Norval, S.; Stojanovski, L.; Brenk, R.; Frearson, J.A.; Read, K.D.; Gilbert, I.H.; Wyatt, P.G. Design and synthesis of brain penetrant trypanocidal N-myristoyltransferase inhibitors (2017), J. Med. Chem., 60, 9790-9806 .
[Singh 2016] Singh, N.; Shah, P.; Dwivedi, H.; Mishra, S.; Tripathi, R.; Sahasrabuddhe, A.A.; Siddiqi, M.I. Integrated machine learning, molecular docking and 3D-QSAR based approach for identification of potential inhibitors of trypanosomal N-myristoyltransferase (2016), Mol. Biosyst., 12, 3711-3723 .